MNXR191484: RXN-11424.c

Reaction: (Z)-1-(glutathion-S-yl)-N-hydroxy-omega-(methylsulfanyl)hexan-1-imine (MNXM10377) + H2O (WATER) = 6-methylthiohexanonitrile oxide (MNXM1104998) + glutathione (MNXM490899)
Mass and charge balanced.
Compounds:
- (Z)-1-(glutathion-S-yl)-N-hydroxy-omega-(methylsulfanyl)hexan-1-imine (MNXM10377; metacycM:CPD-12396), C17H29N4O7S2, charge -1, SMILES CSCCCCC/C(=N/O)SC[C@H](NC(=O)CC[C@H]([NH3+])C(=O)[O-])C(=O)NCC(=O)[O-]
- H2O (WATER; mnx:WATER), H2O, charge 0, SMILES [H]O[H]
- 6-methylthiohexanonitrile oxide (MNXM1104998; seedM:cpd23395), C7H15NO2S, charge 0, SMILES CSCCCCCC[N+](=O)[O-]
- glutathione (MNXM490899; chebi:57925), C10H16N3O6S, charge -1, SMILES [NH3+][C@@H](CCC(=O)N[C@@H](CS)C(=O)NCC(=O)[O-])C(=O)[O-]

The same reaction in each source database:
- ModelSEED rxn21813 (RXN-11424.c): GSH + H+ + 6-methylthiohexanonitrile oxide = H2O + 6-methylthiohexylhydroximoyl-glutathione
